Organism: Homo sapiens
Source: CollecTRI2
Regulator class: transcription cofactor
Content: signed links from curated resources and from text mining of abstracts (ExTRI2); counts in brackets are statements of an increase or a decrease

Activated targets (77):
- MAP3K7 (mitogen-activated protein kinase kinase kinase 7): ExTRI2; PMID 24535827
- PDP1 (pyruvate dehydrogenase phosphatase catalytic subunit 1): ExTRI2; PMID 29358703
- NLRP3 (NLR family pyrin domain containing 3): ExTRI2 (5 up, 0 down); PMID 29518608, 36891703, 36974722, 32542792, 37146965, 35514432, 37627536
- ZBP1 (Z-DNA binding protein 1): ExTRI2 (2 up, 0 down); PMID 34815387, 32729116, 22423968
- UTRN (utrophin): ExTRI2; PMID 25396345
- CTSD (cathepsin D): ExTRI2; PMID 35165268
- CAMK2G (calcium/calmodulin dependent protein kinase II gamma): ExTRI2 (9 up, 0 down); PMID 35561290, 35964866, 37833985, 35571197, 37654208, 36046685, 35805993, 35962126
- CCR5 (C-C motif chemokine receptor 5): ExTRI2; PMID 33589608
- TNPO1 (transportin 1): ExTRI2; PMID 24996547
- EIF2AK2 (eukaryotic translation initiation factor 2 alpha kinase 2): ExTRI2; PMID 28410401
- RIPK1 (receptor interacting serine/threonine kinase 1): ExTRI2 (4 up, 0 down); PMID 32737444, 24874734, 35165268, 33311474, 35962126, 36658119, 33222501
- PGAM5 (PGAM family member 5, mitochondrial serine/threonine protein phosphatase): ExTRI2 (3 up, 0 down); PMID 26807733, 26381214, 26582950, 29770487
- CAMK2D (calcium/calmodulin dependent protein kinase II delta): ExTRI2; PMID 34194608
- ZC3H15 (zinc finger CCCH-type containing 15): ExTRI2; PMID 37841640
- AIFM1 (apoptosis inducing factor mitochondria associated 1): ExTRI2; PMID 27377128
- CXCL3 (C-X-C motif chemokine ligand 3): ExTRI2 (5 up, 0 down); PMID 31281505, 24996547, 30622377, 27049944
- TRIM28 (tripartite motif containing 28): ExTRI2 (2 up, 0 down); PMID 34419074
- IL18 (interleukin 18): ExTRI2; PMID 36367942
- PARP1 (poly(ADP-ribose) polymerase 1): ExTRI2 (2 up, 0 down); PMID 22814620
- BCL2 (BCL2 apoptosis regulator): ExTRI2; PMID 28957350
- ANXA3 (annexin A3): ExTRI2; PMID 35165268
- IFNG (interferon gamma): ExTRI2 (2 up, 0 down); PMID 35346043, 35800780
- MLKL (mixed lineage kinase domain like pseudokinase): ExTRI2 (50 up, 5 down); PMID 30821011, 22421439, 24366341, 32220583, 33247805, 28069136, 24204164, 24322838 and 72 more
- CRMP1 (collapsin response mediator protein 1): ExTRI2; PMID 32855420
- DNM1L (dynamin 1L): ExTRI2; PMID 28238799
- KHDRBS1 (KH RNA binding domain containing, signal transduction associated 1): ExTRI2; PMID 35165268
- TNF (tumor necrosis factor): ExTRI2 (5 up, 3 down); PMID 37648661, 30821011, 36891703, 23954861, 33038274, 30622377, 24996547, 33967802 and 2 more
- IL1B (interleukin 1 beta): ExTRI2 (21 up, 2 down); PMID 37648661, 33355143, 38000038, 28273458, 30821011, 35671429, 35302166, 36891703 and 15 more
- TNNI3 (troponin I3, cardiac type): ExTRI2; PMID 36030201
- IL17A (interleukin 17A): ExTRI2; PMID 35346043
- STAT1 (signal transducer and activator of transcription 1): ExTRI2; PMID 36356302
- MAPK14 (mitogen-activated protein kinase 14): ExTRI2 (2 up, 0 down); PMID 31454332, 33215220
- HIF1A (hypoxia inducible factor 1 subunit alpha): ExTRI2; PMID 28724891
- IL1A (interleukin 1 alpha): ExTRI2 (3 up, 0 down); PMID 26995086, 26283397, 34761701
- HMGB1 (high mobility group box 1): ExTRI2 (4 up, 0 down); PMID 28844856, 23954861, 35276962, 31129968
- YAP1 (Yes1 associated transcriptional regulator): ExTRI2; PMID 31988496
- CASP8 (caspase 8): ExTRI2 (3 up, 1 down); PMID 25567679, 24902899, 23892367, 25882049, 25459880
- ITPR3 (inositol 1,4,5-trisphosphate receptor type 3): ExTRI2; PMID 29413844
- CCL2 (C-C motif chemokine ligand 2): ExTRI2 (2 up, 1 down); PMID 31953345, 31729527, 24963148
- MEFV (MEFV innate immunity regulator, pyrin): ExTRI2 (2 up, 0 down); PMID 32989095
- BAX (BCL2 associated X, apoptosis regulator): ExTRI2 (2 up, 0 down); PMID 31257491, 28957350
- WEE1 (WEE1 G2 checkpoint kinase): ExTRI2; PMID 28710114
- ACOD1 (aconitate decarboxylase 1): ExTRI2; PMID 30635240
- P4HB (prolyl 4-hydroxylase subunit beta): ExTRI2; PMID 30622377
- CASP1 (caspase 1): ExTRI2; PMID 24799678
- NUP62 (nucleoporin 62): ExTRI2; PMID 34103472
- TRADD (TNFRSF1A associated via death domain): ExTRI2; PMID 32039207
- GLUL (glutamate-ammonia ligase): ExTRI2; PMID 30029665
- IL16 (interleukin 16): ExTRI2; PMID 35346043
- CXCL8 (C-X-C motif chemokine ligand 8): ExTRI2 (2 up, 0 down); PMID 37072399, 28844856
- VEGFA (vascular endothelial growth factor A): ExTRI2; PMID 26451737
- LAMP1 (lysosome associated membrane protein 1): ExTRI2; PMID 34103472
- PADI4 (peptidyl arginine deiminase 4): ExTRI2; PMID 30181240
- AKT1 (AKT serine/threonine kinase 1): ExTRI2 (2 up, 1 down); PMID 36696505, 20042608, 28242694
- SOCS1 (suppressor of cytokine signaling 1): ExTRI2; PMID 27748372
- EREG (epiregulin): ExTRI2; PMID 28256024
- CTSB (cathepsin B): ExTRI2; PMID 34103472
- NLRP1 (NLR family pyrin domain containing 1): ExTRI2; PMID 37837228
- MTTP (microsomal triglyceride transfer protein): ExTRI2; PMID 30622377
- CAMK2B (calcium/calmodulin dependent protein kinase II beta): ExTRI2; PMID 36156290
- EIF2AK3 (eukaryotic translation initiation factor 2 alpha kinase 3): ExTRI2; PMID 34544877
- IL22 (interleukin 22): ExTRI2; PMID 28256024
- IFNB1 (interferon beta 1): ExTRI2 (4 up, 0 down); PMID 28461567, 28410401
- PYGL (glycogen phosphorylase L): ExTRI2 (3 up, 0 down); PMID 33791150, 30029665, 28039150
- RELA (RELA proto-oncogene, NF-kB subunit): ExTRI2; PMID 25563840
- IL23A (interleukin 23 subunit alpha): ExTRI2; PMID 28273458
- ERN1 (endoplasmic reticulum to nucleus signaling 1): ExTRI2; PMID 34544877
- APOB (apolipoprotein B): ExTRI2; PMID 30622377
- GLUD1 (glutamate dehydrogenase 1): ExTRI2 (2 up, 0 down); PMID 30029665, 29313217
- IL6 (interleukin 6): ExTRI2 (13 up, 1 down); PMID 37648661, 36974722, 23954861, 36891703, 36226560, 35046131, 33967802, 24996547 and 5 more
- COPS8 (COP9 signalosome subunit 8): ExTRI2; PMID 32578441
- PDC (phosducin): ExTRI2 (2 up, 0 down); PMID 29358703
- IL33 (interleukin 33): ExTRI2; PMID 28844856
- ACLY (ATP citrate lyase): ExTRI2 (4 up, 0 down); PMID 34284405, 29415885
- ATF6 (activating transcription factor 6): ExTRI2; PMID 34544877
- NOX4 (NADPH oxidase 4): ExTRI2; PMID 29875323
- PPARA (peroxisome proliferator activated receptor alpha): ExTRI2; PMID 32122992

Repressed targets (34):
- POLD1 (DNA polymerase delta 1, catalytic subunit): ExTRI2; PMID 29331417
- SELE (selectin E): ExTRI2 (0 up, 2 down); PMID 31953345
- EIF4EBP1 (eukaryotic translation initiation factor 4E binding protein 1): ExTRI2; PMID 37724400
- PTK2B (protein tyrosine kinase 2 beta): ExTRI2; PMID 36156290
- TIMP1 (TIMP metallopeptidase inhibitor 1): ExTRI2; PMID 26451737
- SLC22A1 (solute carrier family 22 member 1): ExTRI2; PMID 29518608
- IFI44L (interferon induced protein 44 like): ExTRI2 (0 up, 3 down); PMID 32265853
- PDCD1 (programmed cell death 1): ExTRI2; PMID 28686578
- HAVCR2 (hepatitis A virus cellular receptor 2): ExTRI2 (1 up, 1 down); PMID 36238358, 28686578
- TMC8 (transmembrane channel like 8): ExTRI2; PMID 36238358
- CXCL1 (C-X-C motif chemokine ligand 1): ExTRI2; PMID 31021443
- FUNDC1 (FUN14 domain containing 1): ExTRI2 (0 up, 2 down); PMID 28732308
- TMEM97 (transmembrane protein 97): ExTRI2; PMID 36238358
- IL10 (interleukin 10): ExTRI2 (1 up, 2 down); PMID 35302166, 30083334, 29746630
- MAPK8 (mitogen-activated protein kinase 8): ExTRI2; PMID 23972991
- PTGS2 (prostaglandin-endoperoxide synthase 2): ExTRI2 (1 up, 1 down); PMID 30012671, 28256024
- KDR (kinase insert domain receptor): ExTRI2 (1 up, 1 down); PMID 33449298
- MMP9 (matrix metallopeptidase 9): ExTRI2; PMID 26451737
- ISYNA1 (inositol-3-phosphate synthase 1): ExTRI2; PMID 37686124
- PPARG (peroxisome proliferator activated receptor gamma): ExTRI2; PMID 33361348
- FADD (Fas associated via death domain): ExTRI2; PMID 16844082, 24902899
- IL12B (interleukin 12B): ExTRI2; PMID 37648661
- IL4 (interleukin 4): ExTRI2 (0 up, 2 down); PMID 29746630, 30083334
- NOS3 (nitric oxide synthase 3): ExTRI2; PMID 37686124
- FOSL1 (FOS like 1, AP-1 transcription factor subunit): ExTRI2; PMID 29331417
- HAVCR1 (hepatitis A virus cellular receptor 1): ExTRI2; PMID 33833407
- PLIN1 (perilipin 1): ExTRI2; PMID 36029129
- TFEB (transcription factor EB): ExTRI2; PMID 35402535
- HMOX1 (heme oxygenase 1): ExTRI2 (1 up, 1 down); PMID 30599260, 33038274
- SOX9 (SRY-box transcription factor 9): ExTRI2; PMID 34419074
- SLC22A8 (solute carrier family 22 member 8): ExTRI2; PMID 29518608
- NFE2L2 (NFE2 like bZIP transcription factor 2): ExTRI2; PMID 30599260
- TGFB1 (transforming growth factor beta 1): ExTRI2 (1 up, 1 down); PMID 26451737, 30083334
- SLC22A4 (solute carrier family 22 member 4): ExTRI2; PMID 29518608

Targets with no sign in the literature, given a positive sign by the database's default rules (9):
- BNIP3 (BCL2 interacting protein 3): ExTRI2; PMID 37419035
- BNIP3L (BCL2 interacting protein 3 like): ExTRI2; PMID 37419035
- CCPG1 (cell cycle progression 1): ExTRI2; PMID 36769070
- CTNNB1 (catenin beta 1): ExTRI2; PMID 36114543
- DAP (death associated protein): ExTRI2; PMID 23260419
- DAXX (death domain associated protein): ExTRI2; PMID 23260419
- IKBKG (inhibitor of nuclear factor kappa B kinase regulatory subunit gamma): ExTRI2; PMID 21746883
- RYK (receptor like tyrosine kinase): ExTRI2; PMID 33449298
- SOD2 (superoxide dismutase 2): ExTRI2; PMID 34360749

Regulator: RIPK3 (receptor interacting serine/threonine kinase 3)
